ING1 (Homo sapiens): relations recorded in PhosphoSitePlus

ING1 has its phosphorylation controlled by CDK1 [PMID 17585055, 18388957]; CHEK1 [PMID 17585055, 18388957].